ULBP2: pathway-derived functional interactions
Reactome functional interaction network. Organism: Homo sapiens.

- ULBP2 is acted on by [catalysis] GPLD1.
- ULBP2 is acted on by [expression control] STAT3.